One subsystem of Haecon_GEMv05, a genome-scale metabolic model of Haemonchus contortus: 68 reactions and 42 genes.

1. ATP:CDP phosphotransferase, EC 2.7.4.6
   ADP + CTP <-> ATP + CDP  (mitochondria)
   Genes: V3C99_003714 or V3C99_006384
   Evidence: PMID 132087

2. ATP:dCDP phosphotransferase, EC 2.7.4.6
   ADP + dCTP <-> ATP + dCDP  (cytosol)
   Genes: V3C99_003714 or V3C99_006384
   Evidence: PMID 11768308, 2546816, 2832402

3. ATP:dCMP phosphotransferase, EC 2.7.4.14
   ADP + dCDP <-> ATP + dCMP  (cytosol)
   Genes: V3C99_013510
   Evidence: PMID 10462544, 11912132

4. 2'-deoxycytidine 5'-monophosphate phosphohydrolase, EC 3.1.3.5
   dCMP + H2O -> deoxycytidine + Pi  (cytosol)
   Genes: V3C99_005535 or V3C99_017395
   Evidence: PMID 11690631, 17405878, 6284244, 7999131

5. deoxycytidine aminohydrolase, EC 3.5.4.14
   deoxycytidine + H2O -> deoxyuridine + NH3  (cytosol)
   Genes: V3C99_000351 or V3C99_005426

6. MAR06623, EC 2.7.1.21
   deoxyuridine + dGTP -> dGDP + dUMP + H+  (cytosol)
   Genes: V3C99_004250 or V3C99_007351
   Evidence: PMID 11812127

7. 5,10-Methylenetetrahydrofolate:dUMP C-methyltransferase, EC 2.1.1.45
   5,10-methylene-THF + dUMP <-> dihydrofolate + dTMP  (cytosol)
   Genes: V3C99_006240
   Evidence: PMID 15375535, 15992031, 34155, 3567221, 8621617

8. thymidylate 5'-phosphohydrolase, EC 3.1.3.5, 3.1.3.35
   dTMP + H2O -> Pi + thymidine  (cytosol)
   Genes: V3C99_005535 or V3C99_017395
   Evidence: PMID 14235544, 15262124, 15990964

9. ATP:dTMP phosphotransferase, EC 2.7.4.12, 2.7.4.9
   ADP + dTDP <-> ATP + dTMP  (cytosol)
   Genes: V3C99_010977
   Evidence: PMID 8845311

10. ATP:dUDP phosphotransferase, EC 2.7.4.6
   ATP + dUDP -> ADP + dUTP  (mitochondria)
   Genes: V3C99_003714 or V3C99_006384
   Evidence: PMID 132087

11. dUTP nucleotidohydrolase, EC 3.6.1.23, 3.6.1.19
   dUTP + H2O -> dUMP + H+ + PPi  (mitochondria)
   Genes: V3C99_002302 or V3C99_013281
   Evidence: PMID 8631816

12. 2'-deoxyuridine 5'-triphosphate:oxydized-thioredoxin 2'-oxidoreductase, EC 1.17.4.1
   dUTP + H2O + oxidized thioredoxin <-> thioredoxin + UTP  (mitochondria)
   Genes: (V3C99_000041 and V3C99_001910 and V3C99_014447) or (V3C99_000041 and V3C99_001910)
   Evidence: PMID 6997299, 8483833

13. MAR06615, EC 2.7.4.6
   dADP + dTTP <-> dATP + dTDP  (mitochondria)
   Genes: V3C99_003714 or V3C99_006384
   Evidence: PMID 3026468

14. MAR06612, EC 2.7.4.9
   dADP + dTDP <-> dATP + dTMP  (mitochondria)
   Genes: V3C99_010977
   Evidence: PMID 8024690

15. thymidylate 5'-phosphohydrolase, EC 3.1.3.5, 3.1.3.35
   dTMP + H2O -> Pi + thymidine  (mitochondria)
   Genes: V3C99_005535 or V3C99_017395
   Evidence: PMID 14235544, 15262124, 15990964

16. DTMP Kinase in Mitochondria
   ATP + dTMP -> ADP + dTDP  (mitochondria)
   Genes: V3C99_010977
   Evidence: PMID 17403938

17. MAR06616, EC 2.7.4.6
   dADP + dTTP <-> dATP + dTDP  (nucleus)
   Genes: V3C99_003714 or V3C99_006384
   Evidence: PMID 3026468

18. MAR06613, EC 2.7.4.9
   dADP + dTDP <-> dATP + dTMP  (nucleus)
   Genes: V3C99_010977
   Evidence: PMID 8024690

19. (R)-3-Amino-2-methylpropanoate:pyruvate aminotransferase, EC 2.6.1.40
   2-methyl-3-oxopropanoate + alanine <-> D-3-amino-isobutanoate + pyruvate  (mitochondria)
   Genes: V3C99_004601
   Evidence: PMID 5773299

20. NADPH:oxidized-thioredoxin oxidoreductase, EC 1.8.1.9
   H+ + NADPH + oxidized thioredoxin -> NADP+ + thioredoxin  (cytosol)
   Genes: V3C99_009732
   Evidence: PMID 10462449, 11060283, 15110392

21. ATP:UMP phosphotransferase, EC 2.7.4.14, 2.7.4.4
   ADP + UDP <-> ATP + UMP  (cytosol)
   Genes: V3C99_013510
   Evidence: PMID 10462544, 11912132, 132087, 7581800, 8867780

22. uridine 5'-monophosphate phosphohydrolase, EC 3.1.3.5
   H2O + UMP -> Pi + uridine  (cytosol)
   Genes: V3C99_005535 or V3C99_017395

23. MAR03969, EC 2.7.1.48
   ITP + uridine -> H+ + IDP + UMP  (cytosol)
   Genes: V3C99_015901 or V3C99_015902

24. uridine:phosphate alpha-D-ribosyltransferase, EC 2.4.2.3
   Pi + uridine <-> ribose-1-phosphate + uracil  (cytosol)
   Genes: V3C99_000905
   Evidence: PMID 8339277

25. UMP:diphosphate phospho-alpha-D-ribosyltransferase, EC 2.4.2.9
   PRPP + uracil -> PPi + UMP  (cytosol)
   Genes: V3C99_005604

26. 5,6-Dihydrouracil:NADP+ oxidoreductase, EC 1.3.1.2
   5,6-Dihydrouracil + NADP+ <-> H+ + NADPH + uracil  (cytosol)
   Genes: V3C99_001992
   Evidence: PMID 15450176, 8429016

27. uracil hydro-lyase (adding D-ribose 5-phosphate, EC 4.2.1.70
   H2O + pseudouridine-5-phosphate <-> ribose-5-phosphate + uracil  (cytosol)
   Genes: V3C99_002020

28. ATP:uridine 5'-phosphotransferase, EC 2.7.1.48
   ATP + uridine -> ADP + H+ + UMP  (cytosol)
   Genes: V3C99_009409 or V3C99_015901 or V3C99_015902
   Evidence: PMID 11306702, 9923963

29. MAR05352, EC 2.7.1.48
   dUTP + uridine -> dUDP + H+ + UMP  (cytosol)
   Genes: V3C99_009409 or V3C99_015901 or V3C99_015902
   Evidence: PMID 11306702, 11494055, 64250, 9923963

30. ATP:dUDP phosphotransferase, EC 2.7.4.6
   ADP + dUTP <-> ATP + dUDP  (cytosol)
   Genes: V3C99_003714 or V3C99_006384
   Evidence: PMID 132087

31. HCO3-:L-glutamine amido-ligase (ADP-forming, carbamate-phosphorylating), EC 6.3.5.5
   2 ATP + glutamine + H2O + HCO3- -> 2 ADP + carbamoyl-phosphate + glutamate + 2 H+ + Pi  (cytosol)
   Genes: V3C99_005746
   Evidence: PMID 2472341, 29209, 8089153

32. carbamoyl-phosphate:L-aspartate carbamoyltransferase, EC 2.1.3.2
   H+ + N-carbamoyl-L-aspartate + Pi <-> aspartate + carbamoyl-phosphate  (cytosol)
   Genes: V3C99_005746
   Evidence: PMID 13319326, 29209

33. UDP phosphohydrolase, EC 3.6.1.5, 3.6.1.6
   H2O + UDP -> H+ + Pi + UMP  (endoplasmic reticulum)
   Genes: V3C99_002598 or V3C99_004584 or V3C99_017760
   Evidence: PMID 10858452

34. UDP phosphohydrolase, EC 3.6.1.5, 3.6.1.6
   H2O + UDP -> H+ + Pi + UMP  (extracellular)
   Genes: V3C99_002598 or V3C99_004584 or V3C99_017760
   Evidence: PMID 10858452

35. UDP-glucose glucophosphohydrolase, EC 3.6.1.8, 3.6.1.9, 3.6.1.45
   H2O + UDP-glucose -> glucose-1-phosphate + 2 H+ + UMP  (cytosol)
   Genes: V3C99_000727
   Evidence: PMID 11579996, 11946484, 12429023, 12846830, 1315502, 2822037, 2848456, 3001038, 4403504, 7532398, 7860751, 8001561

36. cytidine-5'-monophosphate phosphohydrolase, EC 3.1.3.5
   CMP + H2O -> cytidine + Pi  (cytosol)
   Genes: V3C99_005535 or V3C99_017395
   Evidence: PMID 7479738

37. GTP:cytidine 5'-phosphotransferase, EC 2.7.1.-
   cytidine + GTP -> CMP + GDP + H+  (cytosol)
   Genes: V3C99_007477 or V3C99_008847

38. Cytidine aminohydrolase, EC 3.5.4.5
   cytidine + H2O -> NH3 + uridine  (cytosol)
   Genes: V3C99_000351 or V3C99_005426
   Evidence: PMID 17066440, 17560270, 17640070, 17672864, 18306229

39. MAR04676, EC 2.7.1.48
   cytidine + dUTP -> CMP + dUDP + H+  (cytosol)
   Genes: V3C99_009409 or V3C99_015901 or V3C99_015902
   Evidence: PMID 11306702, 9923963

40. cytidine-5'-monophosphate phosphohydrolase, EC 3.1.3.5
   CMP + H2O -> cytidine + Pi  (extracellular)
   Genes: V3C99_005535 or V3C99_017395
   Evidence: PMID 7479738

41. UTP:pyruvate 2-O-phosphotransferase, EC 2.7.1.40
   H+ + PEP + UDP -> pyruvate + UTP  (cytosol)
   Genes: V3C99_004969 or V3C99_004970 or V3C99_004974
   Evidence: PMID 1009117, 7154942

42. MAR06627, EC 2.7.1.40
   dTDP + H+ + PEP <-> dTTP + pyruvate  (cytosol)
   Genes: V3C99_004969 or V3C99_004970 or V3C99_004974
   Evidence: PMID 8967971, 10585400

43. MAR06614, EC 2.7.4.6
   dADP + dTTP <-> dATP + dTDP  (cytosol)
   Genes: V3C99_003714 or V3C99_006384
   Evidence: PMID 3026468

44. ATP:dTDP phosphotransferase, EC 2.7.4.6
   ADP + dTTP <-> ATP + dTDP  (cytosol)
   Genes: V3C99_003714 or V3C99_006384
   Evidence: PMID 132087

45. ATP:UDP phosphotransferase, EC 2.7.4.6
   ADP + UTP <-> ATP + UDP  (cytosol)
   Genes: V3C99_003714 or V3C99_006384
   Evidence: PMID 132087

46. UTP:ammonia ligase (ADP-forming), EC 6.3.4.2
   ATP + NH3 + UTP -> ADP + CTP + H+ + Pi  (cytosol)
   Genes: V3C99_016132
   Evidence: PMID 10064135, 7695960, 8365402, 932036

47. ATP:CDP phosphotransferase, EC 2.7.4.6
   ADP + CTP <-> ATP + CDP  (cytosol)
   Genes: V3C99_003714 or V3C99_006384
   Evidence: PMID 132087

48. UTP:L-glutamine amido-ligase (ADP-forming), EC 6.3.4.2
   ATP + glutamine + H2O + UTP -> ADP + CTP + glutamate + 2 H+ + Pi  (cytosol)
   Genes: V3C99_016132
   Evidence: PMID 16820675, 932036

49. uridine triphosphate pyrophosphohydrolase, EC 3.6.1.19
   H2O + UTP -> H+ + PPi + UMP  (extracellular)
   Genes: V3C99_002302
   Evidence: PMID 15652174, 16752921, 17095758

50. 5,6-Dihydrouracil amidohydrolase, EC 3.5.2.2
   5,6-Dihydrouracil + H2O -> 3-ureidopropionate + H+  (cytosol)
   Genes: V3C99_009811
   Evidence: PMID 2827580

51. 5,6-dihydrothymine:NAD+ oxidoreductase, EC 1.3.1.2
   H+ + NADH + thymine -> dihydrothymine + NAD+  (cytosol)
   Genes: V3C99_001992
   Evidence: PMID 1260500, 8615641

52. (R)-5,6-dihydrothymine amidohydrolase, EC 3.5.2.2
   dihydrothymine + H2O -> 3-ureidoisobutyrate + H+  (cytosol)
   Genes: V3C99_009811
   Evidence: PMID 17065093

53. (R)-3-ureidoisobutyrate amidohydrolase, EC 3.5.1.6
   3-ureidoisobutyrate + H+ + H2O -> CO2 + D-3-amino-isobutanoate + NH3  (cytosol)
   Genes: V3C99_013517 or V3C99_013519
   Evidence: PMID 10542323, 3678231, 11508704, 5773299

54. 5,6-dihydrothymine:NAD+ oxidoreductase, EC 1.3.1.2
   H+ + NADH + thymine -> dihydrothymine + NAD+  (mitochondria)
   Genes: V3C99_001992
   Evidence: PMID 1260500, 8615641

55. 5,6-Dihydrothymine:NADP+ oxidoreductase, EC 1.3.1.2
   H+ + NADPH + thymine -> dihydrothymine + NADP+  (cytosol)
   Genes: V3C99_001992
   Evidence: PMID 15450176

56. (S)-dihydroorotate amidohydrolase, EC 3.5.2.3
   (S)-dihydroorotate + H2O <-> H+ + N-carbamoyl-L-aspartate  (cytosol)
   Genes: V3C99_005746
   Evidence: PMID 2903106, 4831620

57. (S)-dihydroorotate:NAD+ oxidoreductase, EC 1.3.5.2, 1.3.1.14
   (S)-dihydroorotate + FMN <-> orotate + FMNH2  (cytosol)
   Genes: V3C99_003607 or V3C99_015081
   Evidence: PMID 184741, 199900, 216313, 2540819, 3733756, 6186531, 7196415, 8925840, 9179295

58. Orotidine-5'-phosphate:diphosphate phospho-alpha-D-ribosyl-transferase, EC 2.4.2.10
   orotate + PRPP -> orotidine-5-phosphate + PPi  (cytosol)
   Genes: V3C99_016193
   Evidence: PMID 6338005

59. orotidine-5'-phosphate carboxy-lyase (UMP-forming), EC 4.1.1.23
   H+ + orotidine-5-phosphate -> CO2 + UMP  (cytosol)
   Genes: V3C99_016193
   Evidence: PMID 856170, 8631878, 9042911

60. dCTP aminohydrolase, EC 3.5.4.13
   dCTP + H2O -> dUTP + NH3  (cytosol)

61. DUTP Diphosphatase
   dUTP + H2O -> dUMP + H+ + PPi  (cytosol)

62. 2'-deoxyadenosine 5'-diphosphate:oxidized-thioredoxin 2'-oxidoreductase, EC 1.17.4.1
   dADP + H2O + mitooxidized thioredoxin -> ADP + mitothioredoxin  (mitochondria)
   Genes: (V3C99_000041 and V3C99_001910 and V3C99_014447) or (V3C99_000041 and V3C99_001910)
   Evidence: PMID 5553404, 5671058

63. 2'-deoxyguanosine 5'-diphosphate:oxidized-thioredoxin 2'-oxidoreductase, EC 1.17.4.1
   dGDP + H2O + mitooxidized thioredoxin -> GDP + mitothioredoxin  (mitochondria)
   Genes: (V3C99_000041 and V3C99_001910 and V3C99_014447) or (V3C99_000041 and V3C99_001910)
   Evidence: PMID 5553404, 5671058

64. NADPH:oxidized-thioredoxin oxidoreductase, EC 1.8.1.9
   H+ + mitooxidized thioredoxin + NADPH -> mitothioredoxin + NADP+  (mitochondria)
   Genes: V3C99_009732
   Evidence: PMID 5553404, 5671058

65. 2'-deoxyuridine 5'-triphosphate:oxydized-thioredoxin 2'-oxidoreductase, EC 1.17.4.1
   thioredoxin + UTP -> dUTP + H2O + oxidized thioredoxin  (nucleus)
   Genes: (V3C99_000041 and V3C99_001910 and V3C99_014447) or (V3C99_000041 and V3C99_001910)
   Evidence: PMID 6997299, 8483833

66. MAR08072
   2-deoxy-D-ribose-1-phosphate + H2O -> deoxyribose + Pi  (cytosol)

67. Cytosine aminohydrolase
   cytosine + H2O -> NH3 + uracil  (cytosol)

68. 2-Deoxyguanosine 5-Triphosphate Pyrophosphohydrolase, EC 3.6.1.19
   H2O + dGTP -> H+ + PPi + dGMP  (extracellular)
   Genes: V3C99_002302
   Evidence: PMID 15652174, 16752921, 17095758

Genes: V3C99_003714, V3C99_006384, V3C99_004601, V3C99_009732, V3C99_015901, V3C99_015902, V3C99_005535, V3C99_017395, V3C99_013510, V3C99_016132, V3C99_005746, V3C99_016193, V3C99_002598, V3C99_004584, V3C99_017760, V3C99_000727, V3C99_007477, V3C99_008847, V3C99_004969, V3C99_004970, V3C99_004974, V3C99_002302, V3C99_005604, V3C99_001992, V3C99_009811, V3C99_000351, V3C99_005426, V3C99_000905, V3C99_003607, V3C99_015081, V3C99_010977, V3C99_013281, V3C99_006240, V3C99_009409, V3C99_013517, V3C99_013519, V3C99_000041, V3C99_001910, V3C99_014447, V3C99_004250, V3C99_007351, V3C99_002020

Subsystem: Pyrimidine metabolism